iECOK1_1307: Valine, Leucine, and Isoleucine Metabolism
Organism: Escherichia coli IHE3034
16 reactions and 15 genes.

- (R)-2,3-Dihydroxy-3-methylbutanoate → 3-Methyl-2-oxobutanoate + H2O in the cytosol. Dihydroxy-acid dehydratase (2,3-dihydroxy-3-methylbutanoate) (EC 4.2.1.9), encoded by ilvD [ECOK1_4218].
- 3-Methyl-2-oxobutanoate + Acetyl-CoA + H2O → 3-Carboxy-3-hydroxy-4-methylpentanoate + CoA + H+ in the cytosol. 2-isopropylmalate synthase (EC 2.3.3.13), encoded by leuA [ECOK1_0075].
- 2-Isopropylmaleate + H2O ⇌ 3-Carboxy-3-hydroxy-4-methylpentanoate in the cytosol. 2-isopropylmalate hydratase (EC 4.2.1.33), encoded by leuD [ECOK1_0072] and leuC [ECOK1_0073].
- 2-Oxoglutarate + L-Valine ⇌ 3-Methyl-2-oxobutanoate + L-Glutamate in the cytosol. Valine transaminase (EC 2.6.1.42, 2.6.1.6), encoded by ilvE [ECOK1_4217].
- 3-Methyl-2-oxobutanoate + L-Alanine ⇌ Pyruvate + L-Valine in the cytosol. Valine-pyruvate aminotransferase (EC 2.6.1.66), encoded by avtA [ECOK1_4019].
- 2-Oxobutanoate + H+ + Pyruvate → (S)-2-Aceto-2-hydroxybutanoate + CO2 in the cytosol. 2-aceto-2-hydroxybutanoate synthase (EC 2.2.1.6), encoded by (ilvN [ECOK1_4123] and ilvB [ECOK1_4124]) or (ilvI [ECOK1_0078] and ilvH [ECOK1_0079]).
- (S)-2-Aceto-2-hydroxybutanoate + H+ + NADPH ⇌ (R)-2,3-Dihydroxy-3-methylpentanoate + NADP+ in the cytosol. Ketol-acid reductoisomerase (2-Acetolactate) (EC 1.1.1.86), encoded by ilvC [ECOK1_4221].
- (R)-2,3-Dihydroxy-3-methylpentanoate → (S)-3-Methyl-2-oxopentanoate + H2O in the cytosol. Dihydroxy-acid dehydratase (2,3-dihydroxy-3-methylpentanoate) (EC 4.2.1.9), encoded by ilvD [ECOK1_4218].
- 2-Oxoglutarate + L-Isoleucine ⇌ (S)-3-Methyl-2-oxopentanoate + L-Glutamate in the cytosol. Isoleucine transaminase (EC 2.6.1.42), encoded by ilvE [ECOK1_4217].
- 4-Methyl-2-oxopentanoate + L-Glutamate → 2-Oxoglutarate + L-Leucine in the cytosol. Leucine transaminase (irreversible) (EC 2.6.1.42, 2.6.1.6, 2.6.1.67), encoded by ilvE [ECOK1_4217] or tyrB [ECOK1_4546].
- H+ + 2 Pyruvate → (S)-2-Acetolactate + CO2 in the cytosol. Acetolactate synthase (EC 2.2.1.6), encoded by (ilvN [ECOK1_4123] and ilvB [ECOK1_4124]) or (ilvI [ECOK1_0078] and ilvH [ECOK1_0079]).
- (R)-2,3-Dihydroxy-3-methylbutanoate + NADP+ ⇌ (S)-2-Acetolactate + H+ + NADPH in the cytosol. Ketol-acid reductoisomerase (2,3-dihydroxy-3-methylbutanoate) (EC 1.1.1.86, 1.1.1.383), encoded by ilvC [ECOK1_4221].
- 3-Carboxy-2-hydroxy-4-methylpentanoate + NAD+ → 3-Carboxy-4-methyl-2-oxopentanoate + H+ + NADH in the cytosol. 3-isopropylmalate dehydrogenase (EC 1.1.1.85), encoded by leuB [ECOK1_0074].
- 3-Carboxy-4-methyl-2-oxopentanoate + H+ → 4-Methyl-2-oxopentanoate + CO2 in the cytosol. 2-Oxo-4-methyl-3-carboxypentanoate decarboxylation (EC 1.1.1.85), spontaneous (no gene).
- 3-Carboxy-2-hydroxy-4-methylpentanoate ⇌ 2-Isopropylmaleate + H2O in the cytosol. 3-isopropylmalate dehydratase (EC 4.2.1.33), encoded by leuD [ECOK1_0072] and leuC [ECOK1_0073].
- L-Threonine → 2-Oxobutanoate + Ammonium in the cytosol. L-threonine deaminase (EC 4.3.1.19), encoded by tdcB [ECOK1_3544] or ilvA [ECOK1_4220].